Organism: Enterobacter sp. (strain 638)

Member: Anaerobic nitric oxide reductase transcription regulator NorR, gene norR (Ent638_3181), UniProt A4WDR5
  Function: Required for the expression of anaerobic nitric oxide (NO) reductase, acts as a transcriptional activator for at least the norVW operon. Activation also requires sigma-54.
  Evidence for the pathway: by sequence model
Member: Anaerobic nitric oxide reductase flavorubredoxin, gene norV (Ent638_3182), UniProt A4WDR6
  Cofactors: Fe cation, FMN
  Location: Cytoplasm
  Function: Anaerobic nitric oxide reductase; uses NADH to detoxify nitric oxide (NO), protecting several 4Fe-4S NO-sensitive enzymes. Has at least 2 reductase partners, only one of which (NorW, flavorubredoxin reductase) has been identified. NO probably binds to the di-iron center; electrons enter from the NorW at rubredoxin and are transferred sequentially to the FMN center and the di-iron center. Also able to function as an aerobic oxygen reductase.
  Evidence for the pathway: by sequence model
Member: Nitric oxide reductase FlRd-NAD(+) reductase, gene norW (Ent638_3183), UniProt A4WDR7, EC 1.18.1.-
  2 reduced [nitric oxide reductase rubredoxin domain] + NAD(+) + H(+) = 2 oxidized [nitric oxide reductase rubredoxin domain] + NADH [RHEA:42960]
  Cofactors: FAD
  Location: Cytoplasm
  Evidence for the pathway: by sequence model

Pathway: nitric oxide reduction (nitrogen metabolism) in Enterobacter sp. (strain 638).
